Type: synthetic organic, approved drug

Targets:
- P2X4 [P2RX4] (antagonist; pIC50 5.0-6.0; human; PMID 23253448, 26686393)
- SERT [SLC6A4] (inhibitor, inhibition; pKd 10.1; human; PMID 27049939)
- SERT [SLC6A4] (inhibitor, inhibition, selective; pKi 9.6; human; PMID 9537821)

Ligand: paroxetine